One subsystem of Human-GEM, a genome-scale metabolic model of Homo sapiens: 4012 reactions and 533 genes (part 4 of 22).

reaction | equation | compartment | EC | gene rule | PMID
transport of citrate (cytosol to mitochondria) and oxalate (mitochondria to cytosol) | citrate [cytosol] + H+ [cytosol] + oxalate [mitochondria] => citrate [mitochondria] + H+ [mitochondria] + oxalate [cytosol] | several | - | SLC25A1 | 14598172
transport of citrate (mitochondria to cytosol) | citrate [mitochondria] => citrate [cytosol] | several | - | - | -
transport of citrate (cytosol to mitochondria) and succinate (mitochondria to cytosol) | citrate [cytosol] + H+ [cytosol] + succinate [mitochondria] => citrate [mitochondria] + H+ [mitochondria] + succinate [cytosol] | several | - | SLC25A1 | 14598172
Citrate Transport, Mitochondrial | citrate [cytosol] + malate [mitochondria] <=> citrate [mitochondria] + malate [cytosol] | several | - | SLC25A1 | 14598172
Mitochondrial Carrier (Mc) Tcdb:2.A.29.7.2 | citrate [cytosol] + succinate [mitochondria] <=> citrate [mitochondria] + succinate [cytosol] | several | - | SLC25A1 | 14598172, 16919238, 17173541, 18406340, 8132483
Mitochondrial Carrier (Mc) Tcdb:2.A.29.7.2 | citrate [mitochondria] + oxalate [cytosol] <=> citrate [cytosol] + oxalate [mitochondria] | several | - | SLC25A1 | 14598172, 16919238, 17173541, 18406340, 8132483
transport of isocitrate (cytosol to mitochondria) and oxalate (mitochondria to cytosol) | H+ [cytosol] + isocitrate [cytosol] + oxalate [mitochondria] => H+ [mitochondria] + isocitrate [mitochondria] + oxalate [cytosol] | several | - | SLC25A1 | 14598172
transport of isocitrate (mitochondria to cytosol) and PEP (cytosol to mitochondria) | isocitrate [mitochondria] + PEP [cytosol] <=> isocitrate [cytosol] + PEP [mitochondria] | several | - | SLC25A1 | 14598172
transport of isocitrate (cytosol to mitochondria) and succinate (mitochondria to cytosol) | H+ [cytosol] + isocitrate [cytosol] + succinate [mitochondria] => H+ [mitochondria] + isocitrate [mitochondria] + succinate [cytosol] | several | - | SLC25A1 | 14598172
Mitochondrial Carrier (Mc) Tcdb:2.A.29.7.2 | isocitrate [mitochondria] + malate [cytosol] <=> isocitrate [cytosol] + malate [mitochondria] | several | - | SLC25A1 | 14598172, 16919238, 17173541, 18406340, 8132483
transport of isocitrate (cytosol to mitochondria) and malate (mitochondria to cytosol) | H+ [cytosol] + isocitrate [cytosol] + malate [mitochondria] => H+ [mitochondria] + isocitrate [mitochondria] + malate [cytosol] | several | - | SLC25A1 | 14598172
Mitochondrial Carrier (Mc) Tcdb:2.A.29.7.2 | isocitrate [mitochondria] + succinate [cytosol] <=> isocitrate [cytosol] + succinate [mitochondria] | several | - | SLC25A1 | 14598172, 16919238, 17173541, 18406340, 8132483
transport of isocitrate (cytosol to peroxisome) | isocitrate [cytosol] <=> isocitrate [peroxisome] | several | - | PXMP2 | 19352492
Mitochondrial Carrier (Mc) Tcdb:2.A.29.7.2 | isocitrate [mitochondria] + oxalate [cytosol] <=> isocitrate [cytosol] + oxalate [mitochondria] | several | - | SLC25A1 | 14598172, 16919238, 17173541, 18406340, 8132483
Transport of Isocitrate | isocitrate [extracellular] <=> isocitrate [cytosol] | several | - | - | -
transport of fumarate (cytosol to mitochondria) and succinate (mitochondria to cytosol) | fumarate [cytosol] + succinate [mitochondria] <=> fumarate [mitochondria] + succinate [cytosol] | several | - | SLC25A10 | 14598172, 17173541, 18406340, 10585886, 4424886, 4441366, 5099217, 8329439
transport of fumarate (cytosol to mitochondria) and malate (mitochondria to cytosol) | fumarate [cytosol] + malate [mitochondria] <=> fumarate [mitochondria] + malate [cytosol] | several | - | SLC25A11 | 14598172, 17173541, 18406340, 10585886, 4424886, 4441366, 5099217, 8329439
transport of fumarate (cytosol to mitochondria) and thiosulfate (mitochondria to cytosol) | fumarate [cytosol] + thiosulfate [mitochondria] <=> fumarate [mitochondria] + thiosulfate [cytosol] | several | - | SLC25A10 | -
transport of fumarate (cytosol to mitochondria) and sulfite (mitochondria to cytosol) | fumarate [cytosol] + sulfite [mitochondria] <=> fumarate [mitochondria] + sulfite [cytosol] | several | - | SLC25A10 | -
transport of fumarate (cytosol to mitochondria) and sulfate (mitochondria to cytosol) | fumarate [cytosol] + sulfate [mitochondria] <=> fumarate [mitochondria] + sulfate [cytosol] | several | - | SLC25A10 | -
transport of sulfate (cytosol to extracellular) | 2 ATP [cytosol] + 2 H2O [cytosol] + sulfate [cytosol] => 2 ADP [cytosol] + 2 H+ [cytosol] + 2 Pi [cytosol] + sulfate [extracellular] | several | - | - | 15297262
transport of sulfate (extracellular to cytosol) | HCO3- [cytosol] + sulfate [extracellular] => HCO3- [extracellular] + sulfate [cytosol] | several | - | SLC26A8 or SLC26A1 or SLC26A2 or SLC26A9 or SLC26A11 | 12759755
Transport of Deoxycholate, Antiport with Bicarbonate | 3alpha,12alpha-dihydroxy-5beta-cholanate [cytosol] + HCO3- [extracellular] <=> 3alpha,12alpha-dihydroxy-5beta-cholanate [extracellular] + HCO3- [cytosol] | several | - | - | 9334206
transport of sulfate (extracellular to cytosol) | 2 HCO3- [cytosol] + sulfate [extracellular] => 2 HCO3- [extracellular] + sulfate [cytosol] | several | - | SLC26A8 or SLC26A1 or SLC26A7 or SLC26A2 or SLC26A9 or SLC26A11 | 12759755
Transport of Taurodeoxycholate, Antiport with Bicarbonate | HCO3- [extracellular] + taurodeoxycholate [cytosol] <=> HCO3- [cytosol] + taurodeoxycholate [extracellular] | several | - | - | 9334206
transport of HCO3- and Na+ (cytosol to extracellular) | HCO3- [cytosol] + Na+ [cytosol] => HCO3- [extracellular] + Na+ [extracellular] | several | - | SLC4A7 | -
transport of 5beta-cholestane-3alpha,7alpha,12alpha,24s,25-pentol (cytosol to extracellular) | 5beta-cholestane-3alpha,7alpha,12alpha,24s,25-pentol [cytosol] + HCO3- [extracellular] <=> 5beta-cholestane-3alpha,7alpha,12alpha,24s,25-pentol [extracellular] + HCO3- [cytosol] | several | - | - | 9334206
transport of HCO3- and Na+ (cytosol to extracellular) | HCO3- [cytosol] + 2 Na+ [cytosol] => HCO3- [extracellular] + 2 Na+ [extracellular] | several | - | SLC4A4 or SLC4A5 | 14722772
Malonate Transport, Antiport with Bicarbonate | HCO3- [extracellular] + malonate [cytosol] <=> HCO3- [cytosol] + malonate [extracellular] | several | - | - | 3627105
transport of thyroxine (extracellular to cytosol) | HCO3- [cytosol] + thyroxine [extracellular] => HCO3- [extracellular] + thyroxine [cytosol] | several | - | SLCO1A2 or SLCO4A1 or SLCO1B1 or SLCO1C1 | -
12-Dehydrocholic acid transport via bicarbonate countertransport | 12-dehydrocholic acid [extracellular] + HCO3- [cytosol] <=> 12-dehydrocholic acid [cytosol] + HCO3- [extracellular] | several | - | SLCO1B3 or SLCO1B1 or SLC51A or SLC51B | 25210150, 26579438
12-Dehydrocholic acid ABC bile acid transporter | 12-dehydrocholic acid [cytosol] + ATP [cytosol] + H2O [cytosol] => 12-dehydrocholic acid [extracellular] + ADP [cytosol] + H+ [cytosol] + Pi [cytosol] | several | - | ABCC2 or ABCB11 or ABCC3 or ABCC4 | 25210150, 26579438, 23506869
12-Dehydrocholic acid transport via sodium cotransport | 12-dehydrocholic acid [extracellular] + 2 Na+ [extracellular] => 12-dehydrocholic acid [cytosol] + 2 Na+ [cytosol] | several | - | SLC10A1 or SLC10A2 | 25210150, 26579438
3-Dehydrochenodeoxycholic acid transport via bicarbonate countertransport | HCO3- [cytosol] + 3-dehydrochenodeoxycholic acid [extracellular] <=> HCO3- [extracellular] + 3-dehydrochenodeoxycholic acid [cytosol] | several | - | SLCO1B3 or SLCO1B1 or SLC51A or SLC51B | 25210150, 26579438
3-Dehydrocholic acid transport via bicarbonate countertransport | HCO3- [cytosol] + 3-dehydrocholic acid [extracellular] <=> HCO3- [extracellular] + 3-dehydrocholic acid [cytosol] | several | - | SLCO1B3 or SLCO1B1 or SLC51A or SLC51B | 25210150, 26579438
3-dehydro-deoxycholic acid transport via bicarbonate countertransport | HCO3- [cytosol] + 3-dehydro-Deoxycholate [extracellular] <=> HCO3- [extracellular] + 3-dehydro-Deoxycholate [cytosol] | several | - | SLCO1B3 or SLCO1B1 or SLC51A or SLC51B | 25210150, 26579438
3-dehydro-lithocholic acid transport via bicarbonate countertransport | HCO3- [cytosol] + 3-dehydro-Lithocholate [extracellular] <=> HCO3- [extracellular] + 3-dehydro-Lithocholate [cytosol] | several | - | SLCO1B3 or SLCO1B1 or SLC51A or SLC51B | 25210150, 26579438
7-Dehydrochenodeoxycholic acid transport via bicarbonate countertransport | HCO3- [cytosol] + 7-dehydrochenodeoxycholic acid [extracellular] <=> HCO3- [extracellular] + 7-dehydrochenodeoxycholic acid [cytosol] | several | - | SLCO1B3 or SLCO1B1 or SLC51A or SLC51B | 25210150, 26579438
7-Dehydrocholic acid transport via bicarbonate countertransport | HCO3- [cytosol] + 7-dehydrocholic acid [extracellular] <=> HCO3- [extracellular] + 7-dehydrocholic acid [cytosol] | several | - | SLCO1B3 or SLCO1B1 or SLC51A or SLC51B | 25210150, 26579438
Cholic acid 3-sulfate transport via bicarbonate countertransport | HCO3- [cytosol] + Cholic acid 3-sulfate [extracellular] <=> HCO3- [extracellular] + Cholic acid 3-sulfate [cytosol] | several | - | SLCO1B3 or SLCO1B1 | 19131563
Chenodeoxycholic acid 3-sulfate transport via bicarbonate countertransport | HCO3- [cytosol] + sulfochenodeoxycholate [extracellular] <=> HCO3- [extracellular] + sulfochenodeoxycholate [cytosol] | several | - | SLCO1B3 or SLCO1B1 | 19131563
Coprostanol transport via bicarbonate countertransport | HCO3- [cytosol] + Coprostanol [extracellular] <=> HCO3- [extracellular] + Coprostanol [cytosol] | several | - | SLCO1B3 or SLCO1B1 | 25210150, 26579438
Deoxycholic acid 3-sulfate transport via bicarbonate countertransport | HCO3- [cytosol] + Deoxycholic acid 3-sulfate [extracellular] <=> HCO3- [extracellular] + Deoxycholic acid 3-sulfate [cytosol] | several | - | SLCO1B3 or SLCO1B1 | 19131563
Glycocholic acid 3-sulfate transport via bicarbonate countertransport | HCO3- [cytosol] + Glycocholic acid 3-sulfate [extracellular] <=> HCO3- [extracellular] + Glycocholic acid 3-sulfate [cytosol] | several | - | SLCO1B3 or SLCO1B1 | 19131563
Glycochenodeoxycholic acid 3-sulfate via bicarbonate countertransport | HCO3- [cytosol] + Glycochenodeoxycholic acid 3-sulfate [extracellular] <=> HCO3- [extracellular] + Glycochenodeoxycholic acid 3-sulfate [cytosol] | several | - | SLCO1B3 or SLCO1B1 | 19131563
Glycodeoxycholic acid 3-sulfate via bicarbonate countertransport | HCO3- [cytosol] + Glycodeoxycholic acid 3-sulfate [extracellular] <=> HCO3- [extracellular] + Glycodeoxycholic acid 3-sulfate [cytosol] | several | - | SLCO1B3 or SLCO1B1 | 19131563
Glycoursodeoxycholic acid 3-sulfate via bicarbonate countertransport | HCO3- [cytosol] + Glycoursodeoxycholic acid 3-sulfate [extracellular] <=> HCO3- [extracellular] + Glycoursodeoxycholic acid 3-sulfate [cytosol] | several | - | SLCO1B3 or SLCO1B1 | 19131563
hyocholic acid transport via bicarbonate countertransport | HCO3- [cytosol] + hyocholic acid [extracellular] <=> HCO3- [extracellular] + hyocholic acid [cytosol] | several | - | SLCO1B3 or SLCO1B1 or SLC51A or SLC51B | 25210150, 26579438
Isochenodeoxycholic acid transport via bicarbonate countertransport | HCO3- [cytosol] + isochenodeoxycholic acid [extracellular] <=> HCO3- [extracellular] + isochenodeoxycholic acid [cytosol] | several | - | SLCO1B3 or SLCO1B1 or SLC51A or SLC51B | 25210150, 26579438
Isocholic acid transport via bicarbonate countertransport | HCO3- [cytosol] + isocholic acid [extracellular] <=> HCO3- [extracellular] + isocholic acid [cytosol] | several | - | SLCO1B3 or SLCO1B1 or SLC51A or SLC51B | 25210150, 26579438
Lithocholic acid 3-sulfate transport via bicarbonate countertransport | HCO3- [cytosol] + Lithocholic acid 3-sulfate [extracellular] <=> HCO3- [extracellular] + Lithocholic acid 3-sulfate [cytosol] | several | - | SLCO1B3 or SLCO1B1 | 19131563
Taurocholic acid 3-sulfate transport via bicarbonate countertransport | HCO3- [cytosol] + Taurocholic acid 3-sulfate [extracellular] <=> HCO3- [extracellular] + Taurocholic acid 3-sulfate [cytosol] | several | - | SLCO1B3 or SLCO1B1 | 19131563
Taurochenodeoxycholic acid 3-sulfate transport via bicarbonate countertransport | HCO3- [cytosol] + Taurochenodeoxycholic acid 3-sulfate [extracellular] <=> HCO3- [extracellular] + Taurochenodeoxycholic acid 3-sulfate [cytosol] | several | - | SLCO1B3 or SLCO1B1 | 19131563
Taurodeoxycholic acid 3-sulfate transport via bicarbonate countertransport | HCO3- [cytosol] + Taurodeoxycholic acid 3-sulfate [extracellular] <=> HCO3- [extracellular] + Taurodeoxycholic acid 3-sulfate [cytosol] | several | - | SLCO1B3 or SLCO1B1 | 19131563
taurohyocholic acid transport via bicarbonate countertransport | HCO3- [cytosol] + taurohyocholic acid [extracellular] <=> HCO3- [extracellular] + taurohyocholic acid [cytosol] | several | - | SLCO1B3 or SLCO1B1 or SLC51A or SLC51B | 25210150, 26579438
Tauroursodeoxycholic acid 3-sulfate transport via bicarbonate countertransport | HCO3- [cytosol] + Tauroursodeoxycholic acid 3-sulfate [extracellular] <=> HCO3- [extracellular] + Tauroursodeoxycholic acid 3-sulfate [cytosol] | several | - | SLCO1B3 or SLCO1B1 | 19131563
Ursocholic acid transport via bicarbonate countertransport | HCO3- [cytosol] + ursocholic acid [extracellular] <=> HCO3- [extracellular] + ursocholic acid [cytosol] | several | - | SLCO1B3 or SLCO1B1 or SLC51A or SLC51B | 25210150, 26579438
Ursodeoxycholic acid 3-sulfate transport via bicarbonate countertransport | HCO3- [cytosol] + Ursodeoxycholic acid 3-sulfate [extracellular] <=> HCO3- [extracellular] + Ursodeoxycholic acid 3-sulfate [cytosol] | several | - | SLCO1B3 or SLCO1B1 | 19131563
Ursodeoxycholic acid transport via bicarbonate countertransport | HCO3- [cytosol] + ursodeoxycholate [extracellular] <=> HCO3- [extracellular] + ursodeoxycholate [cytosol] | several | - | SLCO1B3 or SLCO1B1 or SLC51A or SLC51B | 25210150, 26579438
Transport of Bile Acid, Ursodeoxycholate, Active Transport | ATP [cytosol] + H2O [cytosol] + ursodeoxycholate [cytosol] => ADP [cytosol] + H+ [cytosol] + Pi [cytosol] + ursodeoxycholate [extracellular] | several | - | ABCC2 or ABCB11 or ABCC3 or ABCC4 | 19498215
Ursodeoxycholic acid transport via sodium cotransport | 2 Na+ [extracellular] + ursodeoxycholate [extracellular] => 2 Na+ [cytosol] + ursodeoxycholate [cytosol] | several | - | SLC10A1 or SLC10A2 | 25210150, 26579438
Ursodeoxycholic acid 3-sulfate ABC bile acid transporter | ATP [cytosol] + H2O [cytosol] + Ursodeoxycholic acid 3-sulfate [cytosol] => ADP [cytosol] + H+ [cytosol] + Pi [cytosol] + Ursodeoxycholic acid 3-sulfate [extracellular] | several | - | ABCC2 or ABCC3 or ABCG2 or ABCC4 | 19131563, 25210150
Ursocholic acid ABC bile acid transporter | ATP [cytosol] + H2O [cytosol] + ursocholic acid [cytosol] => ADP [cytosol] + H+ [cytosol] + Pi [cytosol] + ursocholic acid [extracellular] | several | - | ABCC2 or ABCB11 or ABCC3 or ABCC4 | 25210150, 26579438, 23506869
Ursocholic acid transport via sodium cotransport | 2 Na+ [extracellular] + ursocholic acid [extracellular] => 2 Na+ [cytosol] + ursocholic acid [cytosol] | several | - | SLC10A1 or SLC10A2 | 25210150, 26579438
Tauroursodeoxycholic acid 3-sulfate ABC bile acid transporter | ATP [cytosol] + H2O [cytosol] + Tauroursodeoxycholic acid 3-sulfate [cytosol] => ADP [cytosol] + H+ [cytosol] + Pi [cytosol] + Tauroursodeoxycholic acid 3-sulfate [extracellular] | several | - | ABCC2 or ABCC3 or ABCG2 or ABCC4 | 19131563, 25210150
transport of taurohyocholic acid (cytosol to extracellular) | ATP [cytosol] + H2O [cytosol] + taurohyocholic acid [cytosol] => ADP [cytosol] + H+ [cytosol] + Pi [cytosol] + taurohyocholic acid [extracellular] | several | - | ABCC2 or ABCB11 or ABCC3 | 17404808, 19498215
taurohyocholic acid transport via sodium cotransport | 2 Na+ [extracellular] + taurohyocholic acid [extracellular] => 2 Na+ [cytosol] + taurohyocholic acid [cytosol] | several | - | SLC10A1 or SLC10A2 | 25210150, 26579438
Taurodeoxycholic acid 3-sulfate ABC bile acid transporter | ATP [cytosol] + H2O [cytosol] + Taurodeoxycholic acid 3-sulfate [cytosol] => ADP [cytosol] + H+ [cytosol] + Pi [cytosol] + Taurodeoxycholic acid 3-sulfate [extracellular] | several | - | ABCC2 or ABCC3 or ABCG2 or ABCC4 | 19131563, 25210150
Taurochenodeoxycholic acid 3-sulfate ABC bile acid transporter | ATP [cytosol] + H2O [cytosol] + Taurochenodeoxycholic acid 3-sulfate [cytosol] => ADP [cytosol] + H+ [cytosol] + Pi [cytosol] + Taurochenodeoxycholic acid 3-sulfate [extracellular] | several | - | ABCC2 or ABCC3 or ABCG2 or ABCC4 | 19131563, 25210150
Taurocholic acid 3-sulfate ABC bile acid transporter | ATP [cytosol] + H2O [cytosol] + Taurocholic acid 3-sulfate [cytosol] => ADP [cytosol] + H+ [cytosol] + Pi [cytosol] + Taurocholic acid 3-sulfate [extracellular] | several | - | ABCC2 or ABCC3 or ABCG2 or ABCC4 | 19131563, 25210150
Lithocholic acid 3-sulfate ABC bile acid transporter | ATP [cytosol] + H2O [cytosol] + Lithocholic acid 3-sulfate [cytosol] => ADP [cytosol] + H+ [cytosol] + Pi [cytosol] + Lithocholic acid 3-sulfate [extracellular] | several | - | ABCC2 or ABCC3 or ABCG2 or ABCC4 | 19131563, 25210150
Isocholic acid ABC bile acid transporter | ATP [cytosol] + H2O [cytosol] + isocholic acid [cytosol] => ADP [cytosol] + H+ [cytosol] + Pi [cytosol] + isocholic acid [extracellular] | several | - | ABCC2 or ABCB11 or ABCC3 or ABCC4 | 25210150, 26579438, 23506869
Isocholic acid transport via sodium cotransport | 2 Na+ [extracellular] + isocholic acid [extracellular] => 2 Na+ [cytosol] + isocholic acid [cytosol] | several | - | SLC10A1 or SLC10A2 | 25210150, 26579438
Isochenodeoxycholic acid ABC bile acid transporter | ATP [cytosol] + H2O [cytosol] + isochenodeoxycholic acid [cytosol] => ADP [cytosol] + H+ [cytosol] + Pi [cytosol] + isochenodeoxycholic acid [extracellular] | several | - | ABCC2 or ABCB11 or ABCC3 or ABCC4 | 25210150, 26579438, 23506869
Isochenodeoxycholic acid transport via sodium cotransport | 2 Na+ [extracellular] + isochenodeoxycholic acid [extracellular] => 2 Na+ [cytosol] + isochenodeoxycholic acid [cytosol] | several | - | SLC10A1 or SLC10A2 | 25210150, 26579438
Bile salt transport (hyocholic acid) | hyocholic acid [cytosol] <=> hyocholic acid [endoplasmic reticulum] | several | - | - | 15975683
transport of hyocholic acid (cytosol to extracellular) | ATP [cytosol] + H2O [cytosol] + hyocholic acid [cytosol] => ADP [cytosol] + H+ [cytosol] + Pi [cytosol] + hyocholic acid [extracellular] | several | - | ABCC2 or ABCB11 or ABCC3 | 17404808, 19498215
transport of hyocholic acid (extracellular to cytosol) | 2 Na+ [extracellular] + hyocholic acid [extracellular] => 2 Na+ [cytosol] + hyocholic acid [cytosol] | several | - | SLC10A1 or SLC10A2 | 17404808, 19498215
Glycoursodeoxycholic acid 3-sulfate ABC bile acid transporter | ATP [cytosol] + H2O [cytosol] + Glycoursodeoxycholic acid 3-sulfate [cytosol] => ADP [cytosol] + H+ [cytosol] + Pi [cytosol] + Glycoursodeoxycholic acid 3-sulfate [extracellular] | several | - | ABCC2 or ABCC3 or ABCG2 or ABCC4 | 19131563, 25210150
Glycodeoxycholic acid 3-sulfate ABC bile acid transporter | ATP [cytosol] + H2O [cytosol] + Glycodeoxycholic acid 3-sulfate [cytosol] => ADP [cytosol] + H+ [cytosol] + Pi [cytosol] + Glycodeoxycholic acid 3-sulfate [extracellular] | several | - | ABCC2 or ABCC3 or ABCG2 or ABCC4 | 19131563, 25210150
Glycochenodeoxycholic acid 3-sulfate ABC bile acid transporter | ATP [cytosol] + H2O [cytosol] + Glycochenodeoxycholic acid 3-sulfate [cytosol] => ADP [cytosol] + H+ [cytosol] + Pi [cytosol] + Glycochenodeoxycholic acid 3-sulfate [extracellular] | several | - | ABCC2 or ABCC3 or ABCG2 or ABCC4 | 19131563, 25210150
Glycocholic acid 3-sulfate ABC bile acid transporter | ATP [cytosol] + H2O [cytosol] + Glycocholic acid 3-sulfate [cytosol] => ADP [cytosol] + H+ [cytosol] + Pi [cytosol] + Glycocholic acid 3-sulfate [extracellular] | several | - | ABCC2 or ABCC3 or ABCG2 or ABCC4 | 19131563, 25210150
Deoxycholic acid 3-sulfate ABC bile acid transporter | ATP [cytosol] + H2O [cytosol] + Deoxycholic acid 3-sulfate [cytosol] => ADP [cytosol] + H+ [cytosol] + Pi [cytosol] + Deoxycholic acid 3-sulfate [extracellular] | several | - | ABCC2 or ABCC3 or ABCG2 or ABCC4 | 19131563, 25210150
Coprostanol ABC bile acid transporter | ATP [cytosol] + H2O [cytosol] + Coprostanol [cytosol] => ADP [cytosol] + H+ [cytosol] + Pi [cytosol] + Coprostanol [extracellular] | several | - | ABCC2 or ABCC3 or ABCC4 | 25210150, 26579438, 23506869
Coprostanol transport via sodium cotransport | 2 Na+ [extracellular] + Coprostanol [extracellular] => 2 Na+ [cytosol] + Coprostanol [cytosol] | several | - | SLC10A1 or SLC10A2 | 25210150, 26579438
Transport of Bile Acid, Sulfochenodeoxycholate, Active Transport | ATP [cytosol] + H2O [cytosol] + sulfochenodeoxycholate [cytosol] => ADP [cytosol] + H+ [cytosol] + Pi [cytosol] + sulfochenodeoxycholate [extracellular] | several | - | ABCC2 or ABCC3 or ABCG2 or ABCC4 | 19498215
transport of sulfochenodeoxycholate (extracellular to cytosol) | 2 Na+ [extracellular] + sulfochenodeoxycholate [extracellular] => 2 Na+ [cytosol] + sulfochenodeoxycholate [cytosol] | several | - | SLC10A1 or SLC10A2 | 11076396, 11819755, 17404808, 6384004
Cholic acid 3-sulfate ABC bile acid transporter | ATP [cytosol] + H2O [cytosol] + Cholic acid 3-sulfate [cytosol] => ADP [cytosol] + H+ [cytosol] + Pi [cytosol] + Cholic acid 3-sulfate [extracellular] | several | - | ABCC2 or ABCC3 or ABCG2 or ABCC4 | 19131563, 25210150
7-Dehydrocholic acid ABC bile acid transporter | ATP [cytosol] + H2O [cytosol] + 7-dehydrocholic acid [cytosol] => ADP [cytosol] + H+ [cytosol] + Pi [cytosol] + 7-dehydrocholic acid [extracellular] | several | - | ABCC2 or ABCB11 or ABCC3 or ABCC4 | 25210150, 26579438, 23506869
7-Dehydrocholic acid transport via sodium cotransport | 2 Na+ [extracellular] + 7-dehydrocholic acid [extracellular] => 2 Na+ [cytosol] + 7-dehydrocholic acid [cytosol] | several | - | SLC10A1 or SLC10A2 | 25210150, 26579438
7-Dehydrochenodeoxycholic acid ABC bile acid transporter | ATP [cytosol] + H2O [cytosol] + 7-dehydrochenodeoxycholic acid [cytosol] => ADP [cytosol] + H+ [cytosol] + Pi [cytosol] + 7-dehydrochenodeoxycholic acid [extracellular] | several | - | ABCC2 or ABCB11 or ABCC3 or ABCC4 | 25210150, 26579438, 23506869
7-Dehydrochenodeoxycholic acid transport via sodium cotransport | 2 Na+ [extracellular] + 7-dehydrochenodeoxycholic acid [extracellular] => 2 Na+ [cytosol] + 7-dehydrochenodeoxycholic acid [cytosol] | several | - | SLC10A1 or SLC10A2 | 25210150, 26579438
3-dehydro-lithocholic acid ABC bile acid transporter | ATP [cytosol] + H2O [cytosol] + 3-dehydro-Lithocholate [cytosol] => ADP [cytosol] + H+ [cytosol] + Pi [cytosol] + 3-dehydro-Lithocholate [extracellular] | several | - | ABCC2 or ABCB11 or ABCC3 | 25210150, 26579438
3-dehydro-lithocholic acid transport via sodium cotransport | 2 Na+ [extracellular] + 3-dehydro-Lithocholate [extracellular] => 2 Na+ [cytosol] + 3-dehydro-Lithocholate [cytosol] | several | - | SLC10A1 or SLC10A2 | 25210150, 26579438
3-dehydro-deoxycholic acid ABC bile acid transporter | ATP [cytosol] + H2O [cytosol] + 3-dehydro-Deoxycholate [cytosol] => ADP [cytosol] + H+ [cytosol] + Pi [cytosol] + 3-dehydro-Deoxycholate [extracellular] | several | - | ABCC2 or ABCB11 or ABCC3 | 25210150, 26579438
3-dehydro-deoxycholic acid transport via sodium cotransport | 2 Na+ [extracellular] + 3-dehydro-Deoxycholate [extracellular] => 2 Na+ [cytosol] + 3-dehydro-Deoxycholate [cytosol] | several | - | SLC10A1 or SLC10A2 | 25210150, 26579438
3-Dehydrocholic acid ABC bile acid transporter | ATP [cytosol] + H2O [cytosol] + 3-dehydrocholic acid [cytosol] => ADP [cytosol] + H+ [cytosol] + Pi [cytosol] + 3-dehydrocholic acid [extracellular] | several | - | ABCC2 or ABCB11 or ABCC3 or ABCC4 | 25210150, 26579438, 23506869
3-Dehydrocholic acid transport via sodium cotransport | 2 Na+ [extracellular] + 3-dehydrocholic acid [extracellular] => 2 Na+ [cytosol] + 3-dehydrocholic acid [cytosol] | several | - | SLC10A1 or SLC10A2 | 25210150, 26579438
3-Dehydrochenodeoxycholic acid ABC bile acid transporter | ATP [cytosol] + H2O [cytosol] + 3-dehydrochenodeoxycholic acid [cytosol] => ADP [cytosol] + H+ [cytosol] + Pi [cytosol] + 3-dehydrochenodeoxycholic acid [extracellular] | several | - | ABCC2 or ABCB11 or ABCC3 or ABCC4 | 25210150, 26579438, 23506869
3-Dehydrochenodeoxycholic acid transport via sodium cotransport | 2 Na+ [extracellular] + 3-dehydrochenodeoxycholic acid [extracellular] => 2 Na+ [cytosol] + 3-dehydrochenodeoxycholic acid [cytosol] | several | - | SLC10A1 or SLC10A2 | 25210150, 26579438
transport of thyroxine (cytosol to extracellular) | thyroxine [cytosol] <=> thyroxine [extracellular] | several | - | SLCO4A1 or SLCO1B1 or SLCO1C1 or SLC16A2 or SLCO3A1 | 12883891, 12856180, 11023036, 1554704, 18021224, 4553030, 793184, 8725559, 8781017, 12739169
transport of triiodothyronine (extracellular to cytosol) | HCO3- [cytosol] + triiodothyronine [extracellular] => HCO3- [extracellular] + triiodothyronine [cytosol] | several | - | SLCO1A2 or SLCO4A1 or SLCO1B3 or SLCO1B1 or SLCO1C1 | -
transport of triiodothyronine (cytosol to extracellular) | triiodothyronine [cytosol] <=> triiodothyronine [extracellular] | several | - | SLC16A2 | 12883891, 12856180, 11023036, 1554704, 18021224, 4553030, 793184, 8725559, 8781017, 12739169
transport of triiodothyronine (cytosol to endoplasmic reticulum) | triiodothyronine [cytosol] <=> triiodothyronine [endoplasmic reticulum] | several | - | - | -
transport of prostaglandin E2 (extracellular to cytosol) | HCO3- [cytosol] + prostaglandin E2 [extracellular] => HCO3- [extracellular] + prostaglandin E2 [cytosol] | several | - | SLCO1A2 or SLCO4A1 or SLCO2A1 or SLCO3A1 | -
transport of prostaglandin E2 (cytosol to extracellular) | ATP [cytosol] + H2O [cytosol] + prostaglandin E2 [cytosol] => ADP [cytosol] + H+ [cytosol] + Pi [cytosol] + prostaglandin E2 [extracellular] | several | - | ABCC4 | -
transport of prostaglandin E2 (extracellular to cytosol) | prostaglandin E2 [extracellular] => prostaglandin E2 [cytosol] | several | - | SLC22A2 or SLC22A3 or SLCO2A1 or SLC22A1 or SLCO3A1 | 12883891, 12856180, 11023036, 1554704, 18021224, 4553030, 793184, 8725559, 8781017, 12739169
Transport of Prostaglandin E2, Endoplasmatic Reticulum | prostaglandin E2 [endoplasmic reticulum] <=> prostaglandin E2 [cytosol] | several | - | - | -
Transport of Prostaglandin E2, Mitochondrial | prostaglandin E2 [mitochondria] <=> prostaglandin E2 [cytosol] | several | - | - | -
transport of chloride (extracellular to cytosol) and HCO3- (cytosol to extracellular) | 2 chloride [extracellular] + HCO3- [cytosol] => 2 chloride [cytosol] + HCO3- [extracellular] | several | - | SLC4A8 or SLC4A10 or SLC26A6 | -
transport of chloride (extracellular to cytosol) and HCO3- (cytosol to extracellular) | chloride [extracellular] + 2 HCO3- [cytosol] => chloride [cytosol] + 2 HCO3- [extracellular] | several | - | SLC26A8 or SLC26A7 or SLC26A2 or SLC26A9 | -
transport of estradiol-17beta 3-glucuronide (extracellular to cytosol) | estradiol-17beta 3-glucuronide [extracellular] + HCO3- [cytosol] => estradiol-17beta 3-glucuronide [cytosol] + HCO3- [extracellular] | several | - | SLCO1A2 or SLCO4A1 or SLCO1B3 or SLCO1B1 or SLCO1C1 | -
transport of estradiol-17beta 3-glucuronide (cytosol to extracellular) | ATP [cytosol] + estradiol-17beta 3-glucuronide [cytosol] + H2O [cytosol] => ADP [cytosol] + estradiol-17beta 3-glucuronide [extracellular] + H+ [cytosol] + Pi [cytosol] | several | - | ABCC4 | -
17Beta-Estradiol 3-Glucosiduronic Acid Transport by ABCa8 | ATP [cytosol] + estradiol-17beta 3-glucuronide [extracellular] + H2O [cytosol] => ADP [cytosol] + estradiol-17beta 3-glucuronide [cytosol] + H+ [cytosol] + Pi [cytosol] | several | - | ABCA8 | -
transport of estradiol-17beta 3-glucuronide (cytosol to endoplasmic reticulum) | estradiol-17beta 3-glucuronide [cytosol] <=> estradiol-17beta 3-glucuronide [endoplasmic reticulum] | several | - | SLCO1A2 or SLCO4A1 or SLCO1B3 or SLCO1B1 or SLCO1C1 | -
transport of oxalate (extracellular to cytosol) | 2 HCO3- [cytosol] + oxalate [extracellular] => 2 HCO3- [extracellular] + oxalate [cytosol] | several | - | SLC26A3 or SLC26A1 or SLC26A2 | -
transport of chloride (extracellular to cytosol) and oxalate (cytosol to extracellular) | 2 chloride [extracellular] + oxalate [cytosol] => 2 chloride [cytosol] + oxalate [extracellular] | several | - | SLC26A6 | -
transport of oxalate (cytosol to extracellular) and sulfate (extracellular to cytosol) | oxalate [cytosol] + 2 sulfate [extracellular] => oxalate [extracellular] + 2 sulfate [cytosol] | several | - | SLC26A6 | -
transport of chloride (extracellular to cytosol) and sulfate (cytosol to extracellular) | chloride [extracellular] + 2 sulfate [cytosol] => chloride [cytosol] + 2 sulfate [extracellular] | several | - | SLC26A6 | -
transport of sulfate (extracellular to cytosol) | 2 Na+ [extracellular] + sulfate [extracellular] => 2 Na+ [cytosol] + sulfate [cytosol] | several | - | SLC13A1 or SLC13A4 | -
transport of succinate (cytosol to mitochondria) and sulfate (mitochondria to cytosol) | succinate [cytosol] + sulfate [mitochondria] <=> succinate [mitochondria] + sulfate [cytosol] | several | - | SLC25A10 | 14598172, 10585886, 4424886, 4441366, 5099217, 8329439
transport of succinate (cytosol to mitochondria) and sulfite (mitochondria to cytosol) | succinate [cytosol] + sulfite [mitochondria] <=> succinate [mitochondria] + sulfite [cytosol] | several | - | SLC25A10 | 14598172, 10585886, 4424886, 4441366, 5099217, 8329439
transport of sulfite (cytosol to extracellular) | Na+ [cytosol] + sulfite [cytosol] <=> Na+ [extracellular] + sulfite [extracellular] | several | - | - | -
Transport of Methylmalonate, Antiport with Sulphite | methylmalonate [cytosol] + sulfite [extracellular] <=> methylmalonate [extracellular] + sulfite [cytosol] | several | - | - | 18213522
Transport of Methylmalonate, Antiport with Sulphate | methylmalonate [cytosol] + sulfate [extracellular] <=> methylmalonate [extracellular] + sulfate [cytosol] | several | - | - | 18213522
Transport of Methylmalonate, Antiport with Thio-Sulphate | methylmalonate [cytosol] + thiosulfate [extracellular] <=> methylmalonate [extracellular] + thiosulfate [cytosol] | several | - | - | 18213522
Transport of Methylmalonate, Antiport with Phsophate | methylmalonate [cytosol] + Pi [extracellular] <=> methylmalonate [extracellular] + Pi [cytosol] | several | - | - | 18213522
transport of malate (cytosol to mitochondria) and thiosulfate (mitochondria to cytosol) | malate [cytosol] + thiosulfate [mitochondria] <=> malate [mitochondria] + thiosulfate [cytosol] | several | - | SLC25A10 | -
transport of malate (mitochondria to cytosol) and OAA (cytosol to mitochondria) | malate [mitochondria] + OAA [cytosol] => malate [cytosol] + OAA [mitochondria] | several | - | - | -
transport of malate (cytosol to mitochondria) | malate [cytosol] + Pi [mitochondria] => malate [mitochondria] + Pi [cytosol] | several | - | SLC25A10 | 14598172, 10585886, 4424886, 4441366, 5099217, 8329439
transport of malate (cytosol to mitochondria) and sulfate (mitochondria to cytosol) | malate [cytosol] + sulfate [mitochondria] <=> malate [mitochondria] + sulfate [cytosol] | several | - | SLC25A10 | 14598172, 10585886, 4424886, 4441366, 5099217, 8329439
transport of malate (cytosol to mitochondria) and sulfite (mitochondria to cytosol) | malate [cytosol] + sulfite [mitochondria] <=> malate [mitochondria] + sulfite [cytosol] | several | - | SLC25A10 | 14598172, 10585886, 4424886, 4441366, 5099217, 8329439
sulfite:ferricytochrome-c oxidoreductase | 2 ferricytochrome C [mitochondria] + H2O [cytosol] + sulfite [cytosol] => 2 ferrocytochrome C [mitochondria] + 2 H+ [cytosol] + sulfate [cytosol] | several | 1.8.2.1 | SUOX | 17459792
transport of malonate (cytosol to mitochondria) and sulfate (mitochondria to cytosol) | malonate [cytosol] + sulfate [mitochondria] <=> malonate [mitochondria] + sulfate [cytosol] | several | - | SLC25A10 | 14598172, 10585886, 4424886, 4441366, 5099217, 8329439
transport of malonate (cytosol to mitochondria) and sulfite (mitochondria to cytosol) | malonate [cytosol] + sulfite [mitochondria] <=> malonate [mitochondria] + sulfite [cytosol] | several | - | SLC25A10 | 14598172, 10585886, 4424886, 4441366, 5099217, 8329439
transport of sulfate (cytosol to lysosome) | sulfate [cytosol] <=> sulfate [lysosome] | several | - | - | -
transport of sulfate (endoplasmic reticulum to cytosol) | sulfate [endoplasmic reticulum] <=> sulfate [cytosol] | several | - | - | -
Active Transport | ATP [cytosol] + H2O [cytosol] + sulfate [cytosol] => ADP [cytosol] + H+ [cytosol] + Pi [cytosol] + sulfate [extracellular] | several | - | - | 15297262
transport of sulfate (extracellular to cytosol) | 3 Na+ [extracellular] + sulfate [extracellular] => 3 Na+ [cytosol] + sulfate [cytosol] | several | - | SLC13A1 | -
Transport of 5-Hydroxyindoleacetate | 5-hydroxyindoleacetate [extracellular] + sulfate [cytosol] <=> 5-hydroxyindoleacetate [cytosol] + sulfate [extracellular] | several | - | SLC4A1 | -
transport of sulfate (extracellular to cytosol) | 2 H+ [extracellular] + sulfate [extracellular] => 2 H+ [cytosol] + sulfate [cytosol] | several | - | SLC26A1 or SLC26A2 | -
Transport of Quinolinic Acid | quinolinate [extracellular] + sulfate [cytosol] <=> quinolinate [cytosol] + sulfate [extracellular] | several | - | SLC22A6 | -
Folate Transport by Oats | folate [extracellular] + sulfate [cytosol] <=> folate [cytosol] + sulfate [extracellular] | several | - | SLC22A7 or SLC22A8 | -
Transport Reaction for Malate | malate [peroxisome] <=> malate [cytosol] | several | - | PXMP2 | 17173541, 19352492
Transport of L-Malate | malate [extracellular] <=> malate [cytosol] | several | - | - | -
transport of oxalate (cytosol to mitochondria) | oxalate [cytosol] + Pi [mitochondria] => oxalate [mitochondria] + Pi [cytosol] | several | - | SLC25A10 | 14598172, 10585886, 4424886, 4441366, 5099217, 8329439
transport of HCO3- and Na+ (cytosol to extracellular) | 2 HCO3- [cytosol] + Na+ [cytosol] => 2 HCO3- [extracellular] + Na+ [extracellular] | several | - | SLC4A7 or SLC4A4 or SLC4A9 or SLC4A5 | -
transport of HCO3- and Na+ (cytosol to extracellular) | 3 HCO3- [cytosol] + Na+ [cytosol] => 3 HCO3- [extracellular] + Na+ [extracellular] | several | - | SLC4A7 or SLC4A4 or SLC4A9 or SLC4A5 | -
transport of leukotriene C4 (extracellular to cytosol) | HCO3- [cytosol] + leukotriene C4 [extracellular] => HCO3- [extracellular] + leukotriene C4 [cytosol] | several | - | SLCO1B3 or SLCO1B1 | -
transport of leukotriene C4 (cytosol to extracellular) | leukotriene C4 [cytosol] => leukotriene C4 [extracellular] | several | - | ABCC1 | 2753893, 10064732
Leukotriene Transport by ABCa8 | ATP [cytosol] + H2O [cytosol] + leukotriene C4 [extracellular] => ADP [cytosol] + H+ [cytosol] + leukotriene C4 [cytosol] + Pi [cytosol] | several | - | ABCA8 | -
transport of bilirubin (extracellular to cytosol) | bilirubin [extracellular] + HCO3- [cytosol] => bilirubin [cytosol] + HCO3- [extracellular] | several | - | SLCO1B1 | -
transport of glycocholate (extracellular to cytosol) | glycocholate [extracellular] + HCO3- [cytosol] => glycocholate [cytosol] + HCO3- [extracellular] | several | - | SLCO1A2 or SLCO1B3 or SLCO1B1 | -
transport of glycocholate and lepidimoide (cytosol to extracellular) | glycocholate [cytosol] + lepidimoide [cytosol] <=> glycocholate [extracellular] + lepidimoide [extracellular] | several | - | SLC10A1 | 15975683
Bile Acid Intracellular Transport | glycocholate [extracellular] <=> glycocholate [cytosol] | several | - | - | -
Bile Acid Intracellular Transport | glycocholate [peroxisome] <=> glycocholate [cytosol] | several | - | - | -
transport of glycochenodeoxycholate and lepidimoide (cytosol to extracellular) | glycochenodeoxycholate [cytosol] + lepidimoide [cytosol] <=> glycochenodeoxycholate [extracellular] + lepidimoide [extracellular] | several | - | - | -
Bile Acid Intracellular Transport | glycochenodeoxycholate [extracellular] <=> glycochenodeoxycholate [cytosol] | several | - | - | -
Bile Acid Intracellular Transport | glycochenodeoxycholate [peroxisome] <=> glycochenodeoxycholate [cytosol] | several | - | - | -
transport of prostaglandin D2 (extracellular to cytosol) | HCO3- [cytosol] + prostaglandin D2 [extracellular] => HCO3- [extracellular] + prostaglandin D2 [cytosol] | several | - | SLCO2A1 | -
transport of prostaglandin D2 (cytosol to endoplasmic reticulum) | prostaglandin D2 [cytosol] <=> prostaglandin D2 [endoplasmic reticulum] | several | - | - | -
transport of prostaglandin E1 (extracellular to cytosol) | HCO3- [cytosol] + prostaglandin E1 [extracellular] => HCO3- [extracellular] + prostaglandin E1 [cytosol] | several | - | SLCO2A1 | -
transport of prostaglandin E1 (cytosol to extracellular) | ATP [cytosol] + H2O [cytosol] + prostaglandin E1 [cytosol] => ADP [cytosol] + H+ [cytosol] + Pi [cytosol] + prostaglandin E1 [extracellular] | several | - | ABCC4 | -
transport of prostaglandin E1 (extracellular to cytosol) | prostaglandin E1 [extracellular] => prostaglandin E1 [cytosol] | several | - | SLCO2A1 or SLCO3A1 | 12883891, 12856180, 11023036, 1554704, 18021224, 4553030, 793184, 8725559, 8781017, 12739169
transport of prostaglandin H2 (extracellular to cytosol) | HCO3- [cytosol] + prostaglandin H2 [extracellular] => HCO3- [extracellular] + prostaglandin H2 [cytosol] | several | - | SLCO2A1 | -
transport of prostaglandin H2 (cytosol to extracellular) | prostaglandin H2 [cytosol] <=> prostaglandin H2 [extracellular] | several | - | SLC22A10 | 12883891, 12856180, 11023036, 1554704, 18021224, 4553030, 793184, 8725559, 8781017, 12739169

Subsystem: Transport reactions